Isoaminile Predicted Metabolism Pathway new (PW176075)

Organism: Homo sapiens
Category: Metabolic

Description
Metabolites of Isoaminile are predicted with biotransformer.

Proteins
Cytochrome P450 3A4 (CYP3A4, P08684)

Compounds and other labels in the diagram
Liver

References
PMID 35536252